sinensetin
Canis lupus familiaris, Comparative Toxicogenomics Database, MeSH C059295

Effects on cell and tissue processes:
- sinensetin analog promotes the reaction [Paraquat results in decreased cellular metabolic process], in Madin Darby Canine Kidney Cells, Cell Line (PMID 30790579)
- sinensetin promotes the reaction [Paraquat results in decreased cellular metabolic process], in Madin Darby Canine Kidney Cells, Cell Line (PMID 30790579)
